One subsystem of Ankrah2021 - Genome scale metabolic model of Drosophila gut microbe Acetobacter fabarum (BioModels MODEL2002040002), a genome-scale metabolic model of Acetobacter fabarum: 3 reactions and 98 genes.

1. pbiosynthesis
   => Protein biosynthesis  (cytoplasm)
   Genes: HK20_08390 and HK20_11595 and HK20_09865 and HK20_08365 and HK20_08500 and HK20_08170 and HK20_08910 and HK20_08525 and HK20_08480 and HK20_10265 and HK20_01175 and HK20_08920 and HK20_08420 and HK20_05140 and HK20_08470 and HK20_08465 and HK20_08520 and HK20_02250 and HK20_02245 and HK20_08375 and HK20_10380 and HK20_10165 and HK20_08955 and (HK20_12710 or HK20_12710) and HK20_08435 and HK20_01680 and HK20_08440 and HK20_06310 and HK20_08450 and HK20_08455 and HK20_12240 and HK20_08425 and HK20_03285 and HK20_08175 and HK20_08720 and HK20_08725 and HK20_08485 and HK20_08905 and HK20_12575 and HK20_00920 and HK20_07970 and HK20_08410 and HK20_08490 and HK20_08445 and HK20_08730 and HK20_08505 and HK20_08495 and HK20_08475 and HK20_01090 and HK20_08915 and HK20_00460 and HK20_08045 and (HK20_01895 or HK20_04680 or HK20_08415) and HK20_08395 and HK20_08370 and HK20_07830 and HK20_11615 and HK20_01640 and HK20_11630 and HK20_08535 and HK20_00700 and HK20_08245 and HK20_12245 and HK20_11395 and HK20_05170 and HK20_08180 and HK20_03280 and HK20_08405 and HK20_08460

2. rtranscription, EC 2.7.7.6
   => RNA transcription  (cytoplasm)
   Genes: HK20_08380 and HK20_09745 and HK20_08710 and HK20_08530 and HK20_11620 and HK20_08635 and HK20_08385 and HK20_02435 and HK20_09825

3. dreplication
   => DNA replication  (cytoplasm)
   Genes: HK20_12560 and (HK20_12595 or HK20_10820 or HK20_12595) and HK20_07090 and HK20_01170 and HK20_07950 and HK20_07850 and HK20_08705 and HK20_10240 and HK20_01630 and HK20_10195 and HK20_00805 and HK20_00650 and HK20_01620 and HK20_08255 and (HK20_10630 or HK20_01635) and HK20_12385

Genes: HK20_08390, HK20_11595, HK20_09865, HK20_08365, HK20_08500, HK20_08170, HK20_08910, HK20_08525, HK20_08480, HK20_10265, HK20_01175, HK20_08920, HK20_08420, HK20_05140, HK20_08470, HK20_08465, HK20_08520, HK20_02250, HK20_02245, HK20_08375, HK20_10380, HK20_10165, HK20_08955, HK20_12710, HK20_08435, HK20_01680, HK20_08440, HK20_06310, HK20_08450, HK20_08455, HK20_12240, HK20_08425, HK20_03285, HK20_08175, HK20_08720, HK20_08725, HK20_08485, HK20_08905, HK20_12575, HK20_00920, HK20_07970, HK20_08410, HK20_08490, HK20_08445, HK20_08730, HK20_08505, HK20_08495, HK20_08475, HK20_01090, HK20_08915, HK20_00460, HK20_08045, HK20_01895, HK20_04680, HK20_08415, HK20_08395, HK20_08370, HK20_07830, HK20_11615, HK20_01640, HK20_11630, HK20_08535, HK20_00700, HK20_08245, HK20_12245, HK20_11395, HK20_05170, HK20_08180, HK20_03280, HK20_08405, HK20_08460, HK20_08380, HK20_09745, HK20_08710, HK20_08530, HK20_11620, HK20_08635, HK20_08385, HK20_02435, HK20_09825, HK20_12560, HK20_12595, HK20_10820, HK20_07090, HK20_01170, HK20_07950, HK20_07850, HK20_08705, HK20_10240, HK20_01630, HK20_10195, HK20_00805, HK20_00650, HK20_01620, HK20_08255, HK20_10630, HK20_01635, HK20_12385

Subsystem: Exchange/demand reaction